SCL28-dependent cell size control
A hierarchical transcriptional network activates specific CDK inhibitors that regulate G2 to control cell size and number in Arabidopsis. Yuji Nomoto, et al. Nat Commun. 2022;13:1660. PMC8964727, F9

MYB3R transcription factors regulate a suite of G2/M-specific genes, including many positive mitotic regulators. However, SCL28, similarly regulated by MYB3Rs acts as a negative regulator of the cell cycle together with AtSMOS1, which may be under the control of the E2F-RBR pathway. Formation of the SCL28-AtSMOS1 heterodimer generates specific binding sequences, enabling direct transcriptional activation of SMR family genes. An increasing amount of SMR proteins, in turn, inhibits CDK activity, thereby negatively influencing cell cycle progression during G2. By controlling the activity of SCL28-AtSMOS1 heterodimer, G2 duration in the cell cycle can be finely tuned to maintain a proper balance between cell size and cell number in developing plant organs.
